RHEA:77611: 2 1-tetradecanoyl-sn-glycero-3-phospho-(1'-sn-glycerol) = 1-tetradecanoyl-sn-glycero-3-phospho-(3'-tetradecanoyl-1'-sn-glycerol) + sn-glycero-3-phospho-(1'-sn-glycerol)

Participants:
- 2 x 1-tetradecanoyl-sn-glycero-3-phospho-(1'-sn-glycerol) [1-tetradecanoyl-sn-glycero-3-phospho-(1'-sn-glycerol)(1−)]: CHEBI:72826; formula C20H40O9P, charge -1; SMILES CCCCCCCCCCCCCC(=O)OC[C@@H](O)COP(=O)([O-])OC[C@@H](O)CO
- 1-tetradecanoyl-sn-glycero-3-phospho-(3'-tetradecanoyl-1'-sn-glycerol) [1-myristoyl-sn-glycero-3-phospho-(3'-myristoyl-1'-sn-glycerol)(1−)]: CHEBI:232640; formula C34H66O10P, charge -1; SMILES CCCCCCCCCCCCCC(=O)OC[C@@H](O)COP(=O)([O-])OC[C@@H](O)COC(=O)CCCCCCCCCCCCC
- sn-glycero-3-phospho-(1'-sn-glycerol) [sn-glycero-3-phospho-(1'-sn-glycerol)(1−)]: CHEBI:64717; formula C6H14O8P, charge -1; SMILES O=P([O-])(OC[C@H](O)CO)OC[C@@H](O)CO
Reaction SMILES (left to right): CCCCCCCCCCCCCC(=O)OC[C@@H](O)COP(=O)([O-])OC[C@@H](O)CO.CCCCCCCCCCCCCC(=O)OC[C@@H](O)COP(=O)([O-])OC[C@@H](O)CO>>CCCCCCCCCCCCCC(=O)OC[C@@H](O)COP(=O)([O-])OC[C@@H](O)COC(=O)CCCCCCCCCCCCC.O=P([O-])(OC[C@H](O)CO)OC[C@@H](O)CO
Status: approved, chemically balanced.
Gene Ontology function: GO:0160121 bis(monoacylglycero)phosphate synthase activity
Comment: the glycerol backbone of PG (the stereochemistry of cellular PG is sn-glycero-3-phosphoryl-1’-glycerol) and is used for the synthesis of R,S-BMP
Specific form of: 2 1-acyl-sn-glycero-3-phospho-(1'-sn-glycerol) = 1-acyl-sn-glycero-3-phospho-(3'-acyl-sn-1'-glycerol) + sn-glycero-3-phospho-(1'-sn-glycerol) (RHEA:77619)

Enzymes curated in Swiss-Prot (5 proteins, 5 organisms):
- Homo sapiens (Human): CLN5, Bis(monoacylglycero)phosphate synthase CLN5 (O75503; physiological direction left-to-right; experimental; PMID:37708259)
- Bos taurus (Bovine): CLN5, Bis(monoacylglycero)phosphate synthase CLN5 (Q1ZYR0; physiological direction left-to-right; by similarity)
- Canis lupus familiaris (Dog) (Canis familiaris): CLN5, Bis(monoacylglycero)phosphate synthase CLN5 (Q5JZQ9; physiological direction left-to-right; by similarity)
- Mus musculus (Mouse): Cln5, Bis(monoacylglycero)phosphate synthase CLN5 (Q3UMW8; physiological direction left-to-right; by similarity)
- Ovis aries (Sheep): CLN5, Bis(monoacylglycero)phosphate synthase CLN5 (A2TJ54; physiological direction left-to-right; by similarity)

Literature: PMID:37708259
